MNXR104054: RN0029

Reaction: trans-3,4-Dihydro-3,4-dihydroxy-7,12-dimethylbenz[a]anthracene + H(+) + O2 + NADPH = (1aalpha,2beta,3alpha,11calpha)-1a,2,3,11c-Tetrahydro-6,11-dimethylbenzo[6,7]phenanthro[3,4-b]oxirene-2,3-diol + NADP(+) + H2O
Mass and charge balanced.
Compounds:
- trans-3,4-Dihydro-3,4-dihydroxy-7,12-dimethylbenz[a]anthracene (MNXM13085; chebi:82518), C20H18O2, charge 0, SMILES CC1=C2C=CC3=C(C=C[C@H](O)[C@H]3O)C2=C(C)C2=CC=CC=C21
- H(+) (MNXM1; mnx:PROTON), H, charge 1, SMILES [H+]
- O2 (MNXM735438; chebi:15379), O2, charge 0, SMILES O=O
- NADPH (MNXM738702; chebi:57783), C21H26N7O17P3, charge -4, SMILES NC(=O)C1=CN([C@@H]2O[C@H](COP(=O)([O-])OP(=O)([O-])OC[C@H]3O[C@@H](N4C=NC5=C4N=CN=C5N)[C@H](OP(=O)([O-])[O-])[C@@H]3O)[C@@H](O)[C@H]2O)C=CC1
- (1aalpha,2beta,3alpha,11calpha)-1a,2,3,11c-Tetrahydro-6,11-dimethylbenzo[6,7]phenanthro[3,4-b]oxirene-2,3-diol (MNXM13488; chebi:82558), C20H18O3, charge 0, SMILES CC1=C2C=CC3=C(C2=C(C)C2=CC=CC=C21)[C@@H]1O[C@@H]1[C@H](O)[C@H]3O
- NADP(+) (MNXM5; chebi:58349), C21H25N7O17P3, charge -3, SMILES NC(=O)C1=CC=C[N+]([C@@H]2O[C@H](COP(=O)([O-])OP(=O)([O-])OC[C@H]3O[C@@H](N4C=NC5=C4N=CN=C5N)[C@H](OP(=O)([O-])[O-])[C@@H]3O)[C@@H](O)[C@H]2O)=C1
- H2O (WATER; mnx:WATER), H2O, charge 0, SMILES [H]O[H]
EC numbers: 1.14.14.1 (unspecific monooxygenase)

The same reaction in each source database:
- BiGG RN0029C (RN0029): H+ + H2O H2O + Nicotinamide adenine dinucleotide phosphate + 7,12-Dimethylbenz[a]anthracene-3,4-diol-1,2-epoxide = Nicotinamide adenine dinucleotide phosphate - reduced + O2 O2 + 7,12-Dimethylbenz[a]anthracene-3,4-diol
- BiGG RN0029R (RN0029): H2O H2O + H+ + Nicotinamide adenine dinucleotide phosphate + 7,12-Dimethylbenz[a]anthracene-3,4-diol-1,2-epoxide = Nicotinamide adenine dinucleotide phosphate - reduced + O2 O2 + 7,12-Dimethylbenz[a]anthracene-3,4-diol
- KEGG R09418: trans-3,4-Dihydro-3,4-dihydroxy-7,12-dimethylbenz[a]anthracene + Oxygen + NADPH + H+ <=> (1aalpha,2beta,3alpha,11calpha)-1a,2,3,11c-Tetrahydro-6,11-dimethylbenzo[6,7]phenanthro[3,4-b]oxirene-2,3-diol + H2O + NADP+
- ModelSEED rxn16255 (R09418): NADPH + O2 + H+ + trans-3,4-Dihydro-3,4-dihydroxy-7,12-dimethylbenz[a]anthracene = H2O + NADP + (1aalpha,2beta,3alpha,11calpha)-1a,2,3,11c-Tetrahydro-6,11-dimethylbenzo[6,7]phenanthro[3,4-b]oxirene-2,3-diol
- VMH HMR_7056: O2 + h + Nicotinamide adenine dinucleotide phosphate - reduced + Trans-3,4-Dihydro-3,4-Dihydroxy-7,12-Dimethylbenz[A]Anthracene => Water + Nicotinamide adenine dinucleotide phosphate + (1Aalpha,2Beta,3Alpha,11Calpha)-1A,2,3,11C-Tetrahydro-6,11-Dimethylbenzo[6,7]Phenanthro[3,4-B]Oxirene-2,3-Diol
- VMH RN0029C: O2 + h + Nicotinamide adenine dinucleotide phosphate - reduced + 7,12-Dimethylbenz[A]Anthracene-3,4-Diol => Water + Nicotinamide adenine dinucleotide phosphate + 7,12-Dimethylbenz[A]Anthracene-3,4-Diol-1,2-Epoxide
- VMH RN0029R: O2 + h + Nicotinamide adenine dinucleotide phosphate - reduced + 7,12-Dimethylbenz[A]Anthracene-3,4-Diol => Water + Nicotinamide adenine dinucleotide phosphate + 7,12-Dimethylbenz[A]Anthracene-3,4-Diol-1,2-Epoxide
